RHEA:67664: [protein]-C-terminal L-amino acid-glycyl-phosphatidylethanolamide + H2O = a 1,2-diacyl-sn-glycero-3-phosphoethanolamine-N-glycine + [protein]-C-terminal L-amino acid

Left side:
- [protein]-C-terminal L-amino acid-glycyl-phosphatidylethanolamide: GENERIC:17323; reactive part C-terminal L-amino acid-(phosphatidylethanolamine)-amidated glycine residue (CHEBI:172941)
- H2O [water]: CHEBI:15377; formula H2O, charge 0; SMILES O
Right side:
- a 1,2-diacyl-sn-glycero-3-phosphoethanolamine-N-glycine [phosphatidylethanolamine amidated glycine zwitterion]: CHEBI:172870; formula C9H15N2O9PR2, charge 0; SMILES [1*]C(=O)OC[C@H](COP(=O)([O-])OCCNC(=O)C[NH3+])OC([2*])=O
- [protein]-C-terminal L-amino acid: GENERIC:17349; reactive part C-terminal proteinogenic amino-acid residue (CHEBI:90782)
Reaction SMILES (left to right): *N[C@@H](*)C(=O)NCC(=O)NCCOP(=O)([O-])OC[C@@H](COC([1*])=O)OC([2*])=O.[H]O[H]>>[1*]C(=O)OC[C@H](COP(=O)([O-])OCCNC(=O)C[NH3+])OC([2*])=O.*N[C@@H](*)C(=O)[O-]
Status: approved, chemically balanced.

Enzymes curated in Swiss-Prot (1 proteins, 1 organisms):
- Legionella pneumophila subsp. pneumophila (strain Philadelphia 1 / ATCC 33152 / DSM 7513): ravZ, Cysteine protease RavZ (Q5ZUV9; experimental; PMID:23112293, PMID:26343456, PMID:28395732, PMID:32686895, PMID:33298241)

Literature: PMID:23112293, PMID:29458288
